Reaction: Eicosanal + NADPH = NADP(+) + Palustradienol
Not balanced or not checked.
Compounds:
- Eicosanal (MNXM51868; chebi:196292), C20H40O, charge 0, SMILES CCCCCCCCCCCCCCCCCCCC=O
- NADPH (MNXM738702; chebi:57783), C21H26N7O17P3, charge -4, SMILES NC(=O)C1=CN([C@@H]2O[C@H](COP(=O)([O-])OP(=O)([O-])OC[C@H]3O[C@@H](N4C=NC5=C4N=CN=C5N)[C@H](OP(=O)([O-])[O-])[C@@H]3O)[C@@H](O)[C@H]2O)C=CC1
- NADP(+) (MNXM5; chebi:58349), C21H25N7O17P3, charge -3, SMILES NC(=O)C1=CC=C[N+]([C@@H]2O[C@H](COP(=O)([O-])OP(=O)([O-])OC[C@H]3O[C@@H](N4C=NC5=C4N=CN=C5N)[C@H](OP(=O)([O-])[O-])[C@@H]3O)[C@@H](O)[C@H]2O)=C1
- Palustradienol (MNXM7621; chebi:81594), C20H32O, charge 0, SMILES CC(C)C1=CC2=C(CC1)[C@@]1(C)CCC[C@@](C)(CO)[C@@H]1CC2

The same reaction in each source database:
- ModelSEED: NADP + 9 H+ + Palustradienol = NADPH + eicosanal

Names: alcohol dehydrogenase [NAD(P)+]; ALCOHOL-DEHYDROGENASE-NADP+-RXN.c.metaexp.CPD-7882_CPD-8714_NADP_NADPH; alcohol dehydrogenase [NAD(P)]; alcohol:NAD(P)+ oxidoreductase; aldehyde reductase (NADPH/NADH); retinal reductase; alcohol dehydrogenase [NAD(P)(+)]
EC numbers: 1.1.1.71 (alcohol dehydrogenase [NAD(P)(+)])
Source identifiers: ModelSEED rxn36155
MetaNetX MNXR181482
